EC 1.14.13.39: nitric-oxide synthase (NADPH) (BRENDA) (part 8 of 15)
Reaction: 2 L-arginine + 2 NADPH + 2 H+ + 2 O2 = 2 Nomega-hydroxy-L-arginine + 2 NADP+ + 2 H2O

Inhibitors (-) (continued):
- Ngamma-nitro-L-arginine (irreversible inactivation of neuronal and endothelial isoform after preincubation, unaffected by tetrahydrobiopterin; L-arginine protects against enzyme inactivation, thus inactivation occurs at or near active site); Homo sapiens, Rattus norvegicus [Reif 1995]
- Ngamma-nitro-L-arginine methyl ester; Bos taurus, Ovis aries, Leishmania amazonensis [Nam 1998, Garcia-Pascual 1996, Genestra 2006]
- Ngamma-nitro-L-arginine methyl ester (complete inhibition); Bos taurus [Presta 1997]
- Ngamma-nitro-L-arginine methyl ester (nearly complete inhibition at 0.5 mM); Rattus norvegicus [Xia 2006]
- Ngamma-nitro-L-arginine methyl ester (only L-isomer, inhibits NO and citrulline production from L-arginine as well as superoxide formation in absence of tetrahydropterin); Homo sapiens [Xia 1998]
- Ngamma-nitro-L-arginine methyl ester (very slightly, only L-isomer and in presence of tetrahydrobiopterin and NADPH); Rattus norvegicus [Conrad 2002]
- nitroblue tetrazolium; Sus scrofa, Bos taurus [Klatt 1992b, Wolff 1992]
- nitroblue tetrazolium (potent non-competitive inhibitor, partially reversible by tetrahydrobiopterin); Rattus norvegicus [Schmidt 1992]
- NO (feedback inhibition); Ovis aries [Garcia-Pascual 1996]
- Nomega-nitro-L-arginine methyl ester; Rattus norvegicus [Cantoni 2008]
- Nomega-nitro-L-arginine methyl ester (nonselective NOS inhibitor); Rattus norvegicus [Lu 2008]
- Nomega-nitro-L-arginine methylester (L-NAME, an inhibitor of iNOS); Mus musculus [Yan 2020]
- Nomega-nitro-L-arginine methylester (L-NAME, the NOS inhibitor targets the oxygenase domain of the enzyme); Homo sapiens [Chennoufi 2019]
- NXN-188 (a dual-action oral therapeutic being developed for the treatment of acute migraine. The pharmacological mechanism of action of NXN-188 involves inhibition of both the neuronal nitric oxide synthase enzyme isoform and affinity for serotonin receptors. Clinical studies and pharmacokinetics, detailed overview); Homo sapiens [Vaughan 2010]
- PIN (human protein enzyme inhibitor, recombinantly expressed in Escherichia coli, the recombinant CREB-binding protein-bound inhibitor protein is purified by calmodulin affinity and inhibits the enzyme to a high extent at 0.001 mM); Rattus norvegicus [Xia 2006]
- S-ethylisothiourea (5 mM, 85% inhibition); Aplysia californica [Bodnarova 2005]
- S-ethylisothiourea (inducible NOS inhibitor); Rattus norvegicus [Lu 2008]
- tetrahydrobiopterin (inhibits peroxynitrite activation); Mus musculus [Marechal 2007]
- thiocoumarin (IC50: 0.018 mM); Homo sapiens [Jackson 2005]
- thiocoumarin (weak inhibitor); Mus musculus [Jackson 2005]
- Trifluoperazine; Rattus norvegicus [Bredt 1990, Mittal 1994]
- Trifluoperazine (in absence of calmodulin); Rattus norvegicus [Sheng 1996]
- Trifluoperazine (inhibition in the presence of Ca2+, reversible by calmodulin); Homo sapiens [Schmidt 1991]
- Trifluoperazine (inhibits cytochrome c reductase activity); Bos taurus [Wolff 1992]
- Trifluoperazine (no inhibitor of macrophage enzyme); Mus musculus, Rattus norvegicus [Hevel 1992, Yui 1991a]
- W7 hydrochloride (5 mM, 50% inhibition); Aplysia californica [Bodnarova 2005]

Ki:
- 0.0000022 mM for N-[(1,3-benzodioxol-5-yl)methyl]-1-[2-(1H-imidazol-1-yl)pyrimidin-4-yl]-4-(methoxycarbonyl)-piperazine-2-acetamide; Mus musculus [McMillan 2000]
- 0.00002 mM for Ngamma-nitro-L-arginine (irreversible inactivation of endothelial isoform after preincubation); Homo sapiens [Reif 1995]
- 0.000041 mM for Ngamma-nitro-L-arginine; Felis catus [Cote 1996]
- 0.000085 mM for N1-[cis-4'-[(6''-amino-4''-methylpyridin-2''-yl)methyl]pyrrolidin-3'-yl]-N2-(4'-chlorobenzyl)ethane-1,2-diamine (wild type nNOS); Homo sapiens [Igarashi 2009]
- 0.00009 mM for Ngamma-nitro-L-arginine (irreversible inactivation of neuronal isoform after preincubation); Rattus norvegicus [Reif 1995]
- 0.0001 mM for L-Nomega-nitroarginine-(4R)-amino-L-proline amide (wild type nNOS); Homo sapiens [Igarashi 2009]
- 0.00015 mM for (4S)-N-(4-amino-5-[aminoethyl]aminopentyl)-N''-nitroguanidine (wild type nNOS); Homo sapiens [Igarashi 2009]
- 0.0002 mM for Ngamma-nitro-L-arginine; Bos taurus [Wolff 1992]
- 0.00025 mM for N1-[trans-4'-[(6''-amino-4''-methylpyridin-2''-yl)methyl]pyrrolidin-3'-yl]-N2-(3'-chlorobenzyl)ethane-1,2-diamine (wild type nNOS); Homo sapiens [Igarashi 2009]
- 0.0003 mM for L-Nomega-nitroarginine-2,4-L-diaminobutyramide (wild type nNOS); Homo sapiens [Igarashi 2009]
- 0.00031 mM for Ngamma-monomethyl-L-arginine; Felis catus [Cote 1996]
- 0.000388 mM for N1-[cis-4'-[(6''-aminopyridin-2''-yl)methyl]pyrrolidin-3'-yl]ethane-1,2-diamine (wild type nNOS); Homo sapiens [Igarashi 2009]
- 0.0004 mM for Ngamma-nitro-L-arginine; Rattus norvegicus [Knowles 1990b]
- 0.0007 mM for Ngamma-monomethyl-L-arginine; Rattus norvegicus [Knowles 1990b, Reif 1995]
- 0.0007 mM for Ngamma-monomethyl-L-arginine (endothelial isoform); Homo sapiens [Reif 1995]
- 0.0008 mM for 7-nitroindazole; Bos taurus [Wolff 1994]
- 0.0012 mM for N1-[cis-4'-[(6''-amino-4''-methylpyridin-2''-yl)methyl]pyrrolidin-3'-yl]-N2-(4'-chlorobenzyl)ethane-1,2-diamine (mutant nNOS D597N/M336V); Homo sapiens [Igarashi 2009]
- 0.0012 mM for Ngamma-iminoethyl-L-ornithine; Rattus norvegicus [Knowles 1990b]
- 0.0015 mM for Ngamma-nitro-L-arginine; Bos taurus [Ohshima 1992, Nam 1998]
- 0.0018 mM for Ngamma-monomethyl-L-arginine; Bos taurus [Wolff 1992]
- 0.002 mM for Ngamma-monomethyl-L-arginine (neuronal isoform in presence of 0.004 mM tetrahydrobiopterin); Rattus norvegicus [Reif 1995]
- 0.0025 mM for Ngamma-monomethyl-L-arginine; Bos taurus [Ohshima 1992]
- 0.0026 mM for Ngamma-monomethyl-L-arginine (inducible isoform from macrophage after preincubation); Mus musculus [Reif 1995]
- 0.0034 mM for Ngamma,Ngamma-dimethyl-L-arginine; Bos taurus [Nam 1998]
- 0.0039 mM for Ngamma-monomethyl-L-arginine (inducible isoform from macrophage without preincubation); Mus musculus [Reif 1995]
- 0.004 mM for inhibitor NS1 (pH and temperature not specified in the publication); Mus musculus [Rouaud 2014]
- 0.0054 mM for Ngamma-monomethyl-L-arginine; Bos taurus [Nam 1998]
- 0.0061 mM for N1-[trans-4'-[(6''-amino-4''-methylpyridin-2''-yl)methyl]pyrrolidin-3'-yl]-N2-(3'-chlorobenzyl)ethane-1,2-diamine (mutant nNOS D597N/M336V); Homo sapiens [Igarashi 2009]
- 0.0065 mM for Ngamma-monomethyl-L-arginine (neuronal isoform); Rattus norvegicus [Reif 1995]
- 0.00667 mM for Ngamma,Ngamma-dimethyl-L-arginine (pH 7.0, 37°C); Nicotiana tabacum [Chandok 2003]
- 0.007 mM for nitroblue tetrazolium; Bos taurus [Wolff 1992]
- 0.0081 mM for Ngamma-nitro-L-arginine (reversible inhibition of inducible macrophage isoform); Mus musculus [Reif 1995]
- 0.0094 mM for 3-[cis-4'-[(6''-aminopyridin-2''-yl)methyl]pyrrolidin-3'-ylamino]propan-1-ol (wild type nNOS); Homo sapiens [Igarashi 2009]
- 0.0155 mM for Ngamma-nitro-L-arginine methyl ester; Bos taurus [Nam 1998]
- 0.0265 mM for Ngamma-hydroxy-Ngamma-methyl-L-arginine; Mus musculus [Pufahl 1992]
- 0.0367 mM for N1-[cis-4'-[(6''-aminopyridin-2''-yl)methyl]pyrrolidin-3'-yl]ethane-1,2-diamine (mutant nNOS D597N/M336V); Homo sapiens [Igarashi 2009]
- 0.0492 mM for 3-[cis-4'-[(6''-aminopyridin-2''-yl)methyl]pyrrolidin-3'-ylamino]propan-1-ol (mutant nNOS D597N/M336V); Homo sapiens [Igarashi 2009]
- 0.05 mM for 1-phenylimidazole; Bos taurus [Wolff 1994]
- 0.05 mM for imidazole; Bos taurus [Wolff 1994]
- 0.08 mM for (4S)-N-(4-amino-5-[aminoethyl]aminopentyl)-N''-nitroguanidine (wild type eNOS); Homo sapiens [Igarashi 2009]
- 0.0852 mM for N1-[cis-4'-[(6''-amino-4''-methylpyridin-2''-yl)methyl]pyrrolidin-3'-yl]-N2-(4'-chlorobenzyl)ethane-1,2-diamine (wild type eNOS); Homo sapiens [Igarashi 2009]
- 0.0952 mM for N1-[trans-4'-[(6''-amino-4''-methylpyridin-2''-yl)methyl]pyrrolidin-3'-yl]-N2-(3'-chlorobenzyl)ethane-1,2-diamine (wild type eNOS); Homo sapiens [Igarashi 2009]
- 0.107 mM for L-Nomega-nitroarginine-2,4-L-diaminobutyramide (wild type eNOS); Homo sapiens [Igarashi 2009]
- 0.11 mM for L-Nomega-nitroarginine-(4R)-amino-L-proline amide (wild type eNOS); Homo sapiens [Igarashi 2009]
- 0.3666 mM for 3-[cis-4'-[(6''-aminopyridin-2''-yl)methyl]pyrrolidin-3'-ylamino]propan-1-ol (wild type eNOS); Homo sapiens [Igarashi 2009]
- 0.4167 mM for N1-[cis-4'-[(6''-aminopyridin-2''-yl)methyl]pyrrolidin-3'-yl]ethane-1,2-diamine (wild type eNOS); Homo sapiens [Igarashi 2009]
- 0.66 mM for agmatine (at lower concentration than the Ki value agmatine leads to time-, concentration-, NADPH- and calmodulin-dependent inhibition of the neuronal enzyme in presence of calmodulin); Homo sapiens [Demady 2001]
- for Ng,Ng-dimethylarginine (value about 0.001-0.0016); Mammalia [Wu 2009]
- for Ng-monomethy-L-arginine (value about 0.001-0.0016); Mammalia [Wu 2009]

IC50:
- 0.00006 mM for 6-chloro-4-(3-aminopropoxy)-1-benzopyran-2-one trifluoroacetic acid salt (IC50: 60 nM, pharmacokinetic profile); Mus musculus [Jackson 2005]
- 0.00009 mM for 6-chloro-4-(3-aminopropoxy)-1-benzopyran-2-one trifluoroacetic acid salt (IC50: 90 nM, pharmacokinetic profile); Homo sapiens [Jackson 2005]
- 0.00011 mM for 6-chloro-4-(3-methylamino-propoxy)-1-benzopyran-2-one trifluoroacetic acid salt (IC50: 0.00011mM); Homo sapiens [Jackson 2005]
- 0.00025 mM for 6-chloro-4-(3-methylamino-propoxy)-1-benzopyran-2-one trifluoroacetic acid salt (IC50: 0.00025mM); Mus musculus [Jackson 2005]
- 0.00041 mM for 4-(3-amino-propoxy)-6-chloro-1H-quinolin-2-one trifluoroacetic acid salt (IC50: 410 nM, pharmacokinetic profile); Mus musculus [Jackson 2005]
- 0.00053 mM for 6-chloro-4-(3-methylamino-propoxy)-1-benzopyran-2-one trifluoroacetic acid salt (IC50: 0.00053mM); Rattus norvegicus [Jackson 2005]
- 0.00056 mM for 6-chloro-4-(3-aminopropoxy)-1-benzopyran-2-one trifluoroacetic acid salt (IC50: 0.00056 mM, pharmacokinetic profile); Rattus norvegicus [Jackson 2005]
- 0.0012 mM for 6-chloro-4-(3-dimethylamino-propoxy)-1-benzopyran-2-one hydrochloric acid salt (IC50: 0.0012 mM); Mus musculus [Jackson 2005]
- 0.0026 mM for 4-(3-dimethylamino-propoxy)-1H-quinolin-2-one (IC50: 0.0026 mM); Homo sapiens [Jackson 2005]
- 0.0027 mM for 7-nitroindazole (pH 7.4, 35°C); Bacillus subtilis subsp. subtilis [Holden 2014]
- 0.004 mM for 4-(3-dimethylamino-propoxy)-1-benzopyran-2-one hydrochloric acid salt (IC50: 0.004 mM); Homo sapiens [Jackson 2005]
- 0.0041 mM for 6-chloro-4-(3-dimethylamino-propoxy)-1-benzopyran-2-one hydrochloric acid salt (IC50: 0.0041 mM); Homo sapiens [Jackson 2005]
- 0.0076 mM for 4-(3-amino-propoxy)-1-benzopyran-2-one hydrochloric acid salt (IC50: 0.0076 mM); Homo sapiens [Jackson 2005]
- 0.008 mM for 6-chloro-4-(3-dimethylamino-propoxy)-1-benzopyran-2-one hydrochloric acid salt (IC50: 0.008 mM); Rattus norvegicus [Jackson 2005]
- 0.0091 mM for 4-(3-amino-propoxy)-1-benzopyran-2-one hydrochloric acid salt (IC50: 0.0091 mM); Rattus norvegicus [Jackson 2005]
- 0.01 mM for 4-(3-dimethylamino-propoxy)-1-benzopyran-2-one hydrochloric acid salt (IC50: 0.01 mM); Rattus norvegicus, Mus musculus [Jackson 2005]
- 0.01 mM for 4-(3-dimethylamino-propoxy)-1H-quinolin-2-one (IC50: 0.010 mM); Rattus norvegicus [Jackson 2005]
- 0.0102 mM for N-omega-nitro-L-arginine (pH 7.4, 35°C); Bacillus subtilis subsp. subtilis [Holden 2014]
- 0.0104 mM for 4-(3-dimethylamino-propoxy)-1H-quinolin-2-one (IC50: 0.0104 mM); Mus musculus [Jackson 2005]
- 0.0119 mM for 4-(3-amino-propoxy)-1-benzopyran-2-one hydrochloric acid salt (IC50: 0.0119 mM); Mus musculus [Jackson 2005]
- 0.018 mM for thiocoumarin (IC50: 0.018 mM); Homo sapiens [Jackson 2005]
- 0.04 mM for inhibitor NS1 (pH and temperature not specified in the publication); Mus musculus [Rouaud 2014]

KM:
- Km-value for arginine about 0.003-0.02 mM; Mammalia [Wu 2009]
- biochemical pathway model, kinetic modeling, isozymes NOS1 and NOS3; Homo sapiens [Chen 2007]
- kinetic analysis of the interaction between peroxynitrite and the oxygenase domain of inducible NOS at three different pH values, overview; Mus musculus [Marechal 2007]
- kinetics; Rattus norvegicus [Tiso 2007]
- kinetics and kinetic modelling, stopped-flow measurements; Staphylococcus aureus, Bacillus subtilis [Chartier 2007b]
- kinetics modeling and single-turnover reactions, kinetics of heme transitions during Arg oxidation, product stoichiometry analysis, detailed overview; Drosophila melanogaster [Ray 2007a]
- kinetics of NO and substrate binding, recombinant enzyme; Staphylococcus aureus, Bacillus subtilis [Chartier 2007a]
- kinetics of cytcochrome c reduction and of reaction with FMN and cytochrome c, overview, eNOS and nNOS differ slightly in their NADP(H) interaction and flavin thermodynamics, and show distinct electron transfer activities, two-state conformational equilibrium of the FMN subdomain, overview; Bos taurus [Ilagan 2008]
- kinetics of flavin reduction of the recombinant enzyme, overview; Drosophila melanogaster [Ray 2007b]
- kinetics of heme-NO complex formation in the stopped-flow reaction; Bacillus subtilis [Wang 2007b]
- kinetics, rapid-freeze method, overview; Rattus norvegicus [Wei 2008]
- rapid kinetic analysis, stopped-flow measurements under high pressure; Homo sapiens, Rattus norvegicus [Marchal 2005]
- 0.000004 mM for Calmodulin; Bos taurus [Wolff 1992]
- 0.00002 mM for tetrahydrobiopterin; Rattus norvegicus [Schmidt 1992]
- 0.0002 mM for tetrahydrobiopterin (22°C, wild type); Rattus norvegicus [Wang 2005]
- 0.0003 mM for NADPH; Mus musculus [Stuehr 1991a]
- 0.000383 mM for NADPH (pH 7.0, 37°C); Nicotiana tabacum [Chandok 2003]
- 0.0004 mM for NADPH; Bos taurus [Ohshima 1992, Wolff 1992]
- 0.0008 mM for 2',3'-dialdehyde-NADPH; Rattus norvegicus [Schmidt 1992]
- 0.001 mM for NADPH (mutant D1393E); Rattus norvegicus [Panda 2004]
- 0.0013 mM for NADPH (mutant D1393N); Rattus norvegicus [Panda 2004]
- 0.0016 mM for tetrahydrobiopterin (22°C, wild type); Mus musculus [Wang 2005]
- 0.0019 mM for L-arginine (mutant nNOS D597N/M336V); Homo sapiens [Igarashi 2009]
- 0.002-0.0028 mM for L-arginine; Rattus norvegicus, Mus musculus, Bos taurus [Bredt 1990, Stuehr 1991a, Ohshima 1992]
- 0.002-0.0028 mM for L-arginine (NADPH); Rattus norvegicus [Schmidt 1992]
- 0.0021 mM for L-arginine; Bos taurus [Presta 1997]
- 0.0022 mM for L-arginine (22°C, wild type); Rattus norvegicus [Wang 2005]
- 0.0023 mM for L-arginine; Bos taurus [Ohshima 1992]
- 0.0023 mM for L-arginine (22°C, wild type); Mus musculus [Wang 2005]
- 0.0024 mM for L-arginine (22°C, mutant W678F); Rattus norvegicus [Wang 2005]
- 0.0025 mM for L-arginine (22°C, mutant W678A); Rattus norvegicus [Wang 2005]
- 0.0025 mM for NADPH (wild-type); Rattus norvegicus [Panda 2004]
- 0.0028 mM for L-arginine; Mus musculus [Stuehr 1991a]
- 0.0029 mM for L-arginine (isoform III); Mus musculus [Foerstermann 1994]
- 0.0029 mM for NADPH (mutant D1393V); Rattus norvegicus [Panda 2004]
- 0.0032 mM for NADPH (CaM-bound recombinant eNOS); Drosophila melanogaster [Ray 2007b]
- 0.0033-0.0043 mM for L-arginine; Rattus norvegicus [Schmidt 1992, Ohshima 1992]
- 0.0033-0.0043 mM for L-arginine (NADPH, bovine); Bos taurus [Ohshima 1992]
- 0.0039 mM for L-arginine (recombinant from Pichia pastoris); Homo sapiens [Leber 1999]
- 0.0041 mM for NADPH (CaM-free recombinant eNOS); Drosophila melanogaster [Ray 2007b]
- 0.0044 mM for L-arginine (wild-type); Homo sapiens [Golser 2003]
- 0.0052 mM for L-arginine (mutant E298D); Homo sapiens [Golser 2003]
- 0.0073 mM for mitomycin C (full-length enzyme, absence of calmodulin); Homo sapiens [Fu 2004]
- 0.00746 mM for L-arginine (pH 7.0, 37°C); Nicotiana tabacum [Chandok 2003]
- 0.008-0.0084 mM for dichlorophenolindophenol; Sus scrofa [Klatt 1992b]
- 0.008-0.0084 mM for dichlorophenolindophenol (with L-arginine); Rattus norvegicus [Knowles 1990b]
- 0.0084 mM for L-arginine; Rattus norvegicus [Knowles 1990b]
- 0.0091 mM for L-arginine (detrusor); Ovis aries [Garcia-Pascual 1996]
- 0.0099 mM for L-arginine (urethra); Ovis aries [Garcia-Pascual 1996]
- 0.01 mM for menadione (FAD-FMN domain, absence of calmodulin); Homo sapiens [Fu 2004]
- 0.01 mM for menadione (FAD-FMN domain, presence of calmodulin); Homo sapiens [Fu 2004]
- 0.011 mM for L-arginine (with FAD and tetrahydropterin); Felis catus [Cote 1996]
- 0.011 mM for menadione (full-length enzyme, presence of calmodulin); Homo sapiens [Fu 2004]
- 0.012 mM for adriamycin (FAD-FMN domain, absence of calmodulin); Homo sapiens [Fu 2004]
- 0.013 mM for mitomycin C (full-length enzyme, presence of calmodulin); Homo sapiens [Fu 2004]
- 0.0134 mM for L-arginine (pH 6.5, 47.5°C); Staphylococcus aureus [Hong 2003]
- 0.014 mM for menadione (full-length enzyme, absence of calmodulin); Homo sapiens [Fu 2004]
- 0.014-0.018 mM for L-arginine; Rattus norvegicus, Mus musculus, Bos taurus [Bush 1992, Hiki 1992, Hevel 1991, Nam 1998]
- 0.015 mM for mitomycin C (FAD-FMN domain, absence of calmodulin); Homo sapiens [Fu 2004]
- 0.016 mM for nitroblue tetrazolium; Sus scrofa [Klatt 1992b]
- 0.019 mM for Ngamma-hydroxy-L-arginine; Bos taurus [Presta 1997]
- 0.021 mM for adriamycin (full-length enzyme, absence of calmodulin); Homo sapiens [Fu 2004]
- 0.022 mM for L-arginine; Rattus norvegicus [Yui 1991b]
- 0.022 mM for L-arginine (in presence of tetrahydrobiopterin and L-arginine); Homo sapiens [Gerber 1997]
- 0.025 mM for tetrahydrobiopterin (22°C, mutant W678A); Rattus norvegicus [Wang 2005]
- 0.0275 mM for L-arginine (22°C, mutant W457A); Mus musculus [Wang 2005]
- 0.028 mM for mitomycin C (FAD-NADPH domain); Homo sapiens [Fu 2004]
- 0.028 mM for Ngamma-hydroxy-L-arginine (nonlinear regression analysis); Mus musculus [Pufahl 1992]
- 0.0314 mM for Ngamma-hydroxy-L-arginine (Eadie-Hofstee graph); Mus musculus [Pufahl 1992]
- 0.0323-0.035 mM for L-arginine; Rattus norvegicus [Yui 1991a]
- 0.0323-0.035 mM for L-arginine (NADPH, diaphorase activity); Rattus norvegicus [Schmidt 1992]
- 0.0323-0.035 mM for L-arginine (cytochrome c reduction); Sus scrofa [Klatt 1992b]
- 0.036 mM for Ngamma-hydroxy-L-arginine (25°C, with tetrahydrobiopterin); Mus musculus [Rusche 1998]
- 0.041 mM for L-arginine (without tetrahydropterin and FAD); Felis catus [Cote 1996]
- 0.041 mM for menadione (FAD-NADPH domain); Homo sapiens [Fu 2004]
- 0.043 mM for adriamycin (full-length enzyme, presence of calmodulin); Homo sapiens [Fu 2004]
- 0.05 mM for adriamycin (FAD-NADPH domain); Homo sapiens [Fu 2004]
- 0.055 mM for mitomycin C (FAD-FMN domain, presence of calmodulin); Homo sapiens [Fu 2004]
- 0.078 mM for adriamycin (FAD-FMN domain, presence of calmodulin); Homo sapiens [Fu 2004]
- 0.097 mM for L-arginine (with Ca2+, 0.01 mM); Rattus norvegicus [Conrad 2002]
- 0.1 mM for tetrahydrobiopterin (22°C, mutant W457A); Mus musculus [Wang 2005]
- 0.11 mM for L-arginine (without Ca2+); Rattus norvegicus [Conrad 2002]
- 0.114 mM for tetrahydrobiopterin (22°C, mutant W678A); Rattus norvegicus [Wang 2005]
- 0.129 mM for Ngamma-hydroxy-L-arginine (25°C, tetrahydrobiopterin-free); Mus musculus [Rusche 1998]
- 4.8 mM for L-arginine (pH 7.6, 10°C, wild type); Rattus norvegicus [Panda 2003]
- 5.32 mM for L-arginine (pH 7.4, 30°C); Ovis aries [Elyaderani 2012]
- 5.4 mM for L-arginine (pH 7.6, 10°C, mutant DELTA296nNOS); Rattus norvegicus [Panda 2003]
- 68.5 mM for L-arginine (pH 7.6, 10°C, mutant DELTA349nNOS); Rattus norvegicus [Panda 2003]

References:
[Bredt 1990] Bredt, D.S.; Snyder, S.H. Isolation of nitric oxide synthetase, a calmodulin-requiring enzyme (1990), Proc. Natl. Acad. Sci. USA, 87, 682-685.
[Pufahl 1992] Pufahl, R.A.; Nanjappan, P.G.; Woodard, R.W.; Marletta, M.A. Mechanistic probes of N-hydroxylation of L-arginine by the inducible nitric oxide synthase from murine macrophages (1992), Biochemistry, 31, 6822-6828.
[Hevel 1992] Hevel, J.M.; Marletta, M.A. Macrophage nitric oxide synthase: relationship between enzyme-bound tetrahydrobiopterin and synthase activity (1992), Biochemistry, 31, 7160-7165.
[Schmidt 1992] Schmidt, H.H.H.W.; Smith, R.M.; Nakane, M.; Murad, F. Ca2+/calmodulin-dependent NO synthase type I: a biopteroflavoprotein with Ca2+/calmodulin-independent diaphorase and reductase activities (1992), Biochemistry, 31, 3243-3249.
[Bush 1992] Bush, P.A.; Gonzalez, N.E.; Griscavage, J.M.; Ignarro, L.J. Nitric oxide synthase from cerebellum catalyzes the formation of equimolar quantities of nitric oxide and citrulline from L-arginine (1992), Biochem. Biophys. Res. Commun., 185, 960-966.
[Klatt 1992b] Klatt, P.; Heinzel, B.; John, M.; Kastner, M.; Böhme, E.; Mayer, B. Ca2+/calmodulin-dependent cytochrome c reductase activity of brain nitric oxide synthase (1992), J. Biol. Chem., 267, 11374-11378.
[Stuehr 1991a] Stuehr, D.J.; Cho, H.J.; Kwon, N.S.; Weise, M.F.; Nathan, C.F. Purification and characterization of the cytokine-induced macrophage nitric oxide synthase: an FAD- and FMN-containing flavoprotein (1991), Proc. Natl. Acad. Sci. USA, 88, 7773-7777.
[Hiki 1992] Hiki, K.; Hattori, R.; Kawai, C.; Yui, Y. Purification of insoluble nitric oxide synthase from rat cerebellum (1992), J. Biochem., 111, 556-558.
[Ohshima 1992] Ohshima, H.; Oguchi, S.; Adachi, H.; Iida, S.; Suzuki, H.; Sugimura, T.; Esumi, H. Purification of nitric oxide synthase from bovine brain: immunological characterization and tissue distribution (1992), Biochem. Biophys. Res. Commun., 183, 238-244.
[Schmidt 1991] Schmidt, H.H.H.W.; Murad, F. Purification and characterization of a human NO synthase (1991), Biochem. Biophys. Res. Commun., 181, 1372-1377.
[Hevel 1991] Hevel, J.M.; White, K.A.; Marletta, M.A. Purification of the inducible murine macrophage nitric oxide synthase. Identification as a flavoprotein (1991), J. Biol. Chem., 266, 22789-22791.
[Yui 1991a] Yui, Y.; Hattori, R.; Kosuga, K.; Eizawa, H.;Hiki, K.; Kawai, C. Purification of nitric oxide synthase from rat macrophages (1991), J. Biol. Chem., 266, 12544-12547.
[Yui 1991b] Yui, Y.; Hattori, R.; Kosuga, K.; Eizawa, H.;Hiki, K.; Ohkawa, S.; Ohnishi, K.; Terao, S.; Kawai, C. Calmodulin-independent nitric oxide synthase from rat polymorphonuclear neutrophils (1991), J. Biol. Chem., 266, 3369-3371.
[Knowles 1990b] Knowles, R.G.; Palacios, M.; Palmer, R.M.J.; Moncada, S. Kinetic characteristics of nitric oxide synthase from rat brain (1990), Biochem. J., 269, 207-210.
[Wolff 1992] Wolff, D.J.; Datto, G.A. Identification and characterization of a calmodulin-dependent nitric oxide synthase from GH3 pituitary cells (1992), Biochem. J., 285, 201-206.
[Leber 1999] Leber, A.; Hemmens, B.; Klosch, B.; Goessler, W.; Raber, G.; Mayer, B.; Schmidt, K. Characterization of recombinant human endothelial nitric-oxide synthase purified from the yeast Pichia pastoris (1999), J. Biol. Chem., 274, 37658-37664.
[Xia 1998] Xia, Y.; Tsai, A.L.; Berka, V.; Zweier, J.L. Superoxide generation from endothelial nitric-oxide synthase. A Ca2+/calmodulin-dependent and tetrahydrobiopterin regulatory process (1998), J. Biol. Chem., 273, 25804-25808.
[McMillan 2000] McMillan, K.; Adler, M.; Auld, D.S.; Baldwin, J.J.; Blasko, E.; Browne, L.J.; Chelsky, D.; Davey, D.; Dolle, R.E.; Eagen, K.A.; Erickson, S.; Feldman, R.I.; Glaser, C.B.; Mallari, C.; Morrissey, M.M.; Ohlmeyer, M.H.J.; Pan, G.; Parkinson, J.F.; Phillips, G.B.; Polokoff, M.A.; Sigal, N.H.; Vergona, R.; Whitlow, M.; Young, T.A.; Devlin, J.J Allosteric inhibitors of inducible nitric oxide synthase dimerization discovered via combinatorial chemistry (2000), Proc. Natl. Acad. Sci. USA, 97, 1506-1511.
[Rusche 1998] Rusche, K.M.; Spiering, M.M.; Marletta, M.A. Reactions catalyzed by tetrahydrobiopterin-free nitric oxide synthase (1998), Biochemistry, 37, 15503-15512.
[Cote 1996] Cote, J.F.; Roberge, A.G. Nitric oxide synthase in cat brain: cofactors - enzyme-substrate interaction (1996), Free Radic. Biol. Med., 21, 109-115.
[Foerstermann 1994] Foerstermann, U.; Closs, E.I.; Pollock, J.S.; Nakane, M.; Schwarz, P.; Gath, I.; Kleinert, H. Nitric oxide synthase isoenzymes. Characterization, purification, molecular cloning, and functions (1994), Hypertension, 23, 1121-1131.
[Nam 1998] Nam, S.W.; Seo, D.W.; Sung, D.S.; Han, J.W.; Hong, S.Y.; Lee, H.W. Nitric oxide synthase from bovine pancreas: purification and characterization (1998), Arch. Pharm. Res., 21, 128-134.
[Mittal 1994] Mittal, C.K.; Jadhav, A.L. Calcium-dependent inhibition of constitutive nitric oxide synthase (1994), Biochem. Biophys. Res. Commun., 203, 8-15.
[Conrad 2002] Conrad, K.P.; Powers, R.W.; Davis, A.K.; Novak, J. Citrulline is not the major product using the standard NOS activity assay on renal cortical homogenates (2002), Am. J. Physiol., 282, R303-R310.
[Garcia-Pascual 1996] Garcia-Pascual, A.; Costa, G.; Labadia, A.; Persson, K.; Triguero, D. Characterization of nitric oxide synthase activity in sheep urinary tract: functional implications (1996), Br. J. Pharmacol., 118, 905-914.
[Sheng 1996] Sheng, H.; Ignarro, L.J. Biochemical and immunohistochemical characterization of nitric oxide synthase in the rat retina (1996), Pharm. Res., 33, 29-34.
[Demady 2001] Demady, D.R.; Jianmongkol, S.; Vuletich, J.L.; Bender, A.T.; Osawa, Y. Agmatine enhances the NADPH oxidase activity of neuronal NO synthase and leads to oxidative inactivation of the enzyme (2001), Mol. Pharmacol., 59, 24-29.
[Wolff 1994] Wolff, D.J.; Lubeskie, A.; Umansky, S. The inhibition of the constitutive bovine endothelial nitric oxide synthase by imidazole and indazole agents (1994), Arch. Biochem. Biophys., 314, 360-366.
[Reif 1995] Reif, D.W.; McCreedy, S.A. N-Nitro-L-arginine and N-monomethyl-L-arginine exhibit a different pattern of inactivation toward the three nitric oxide synthases (1995), Arch. Biochem. Biophys., 320, 170-176.
[Gerber 1997] Gerber, N.C.; Nishida, C.R.; de Montellano, P.R.O. Characterization of human liver inducible nitric oxide synthase expressed in Escherichia coli (1997), Arch. Biochem. Biophys., 343, 249-253.
[Presta 1997] Presta, A.; Liu, J.; Sessa, W.C.; Stuehr, D.J. Substrate binding and calmodulin binding to endothelial nitric oxide synthase coregulate its enzymic activity (1997), Nitric Oxide, 1, 74-87.
[Fu 2004] Fu, J.; Yamamoto, K.; Guan, Z.W.; Kimura, S.; Iyanagi, T. Human neuronal nitric oxide synthase can catalyze one-electron reduction of adriamycin: role of flavin domain (2004), Arch. Biochem. Biophys., 427, 180-187.
[Wang 2005] Wang, Z.Q.; Wei, C.C.; Santolini, J.; Panda, K.; Wang, Q.; Stuehr, D.J. A tryptophan that modulates tetrahydrobiopterin-dependent electron transfer in nitric oxide synthase regulates enzyme catalysis by additional mechanisms (2005), Biochemistry, 44, 4676-4690.
[Chandok 2003] Chandok, M.R.; Ytterberg, A.J.; van Wijk, K.J.; Klessig, D.F. The pathogen-inducible nitric oxide synthase (iNOS) in plants is a variant of the P protein of the glycine decarboxylase complex (2003), Cell, 113, 469-482.
[Hong 2003] Hong, I.S.; Kim, Y.K.; Choi, W.S.; Seo, D.W.; Yoon, J.W.; Han, J.W.; Lee, H.Y.; Lee, H.W. Purification and characterization of nitric oxide synthase from Staphylococcus aureus (2003), FEMS Microbiol. Lett., 222, 177-182.
[Panda 2003] Panda, K.; Adak, S.; Aulak, K.S.; Santolini, J.; McDonald, J.F.; Stuehr, D.J. Distinct influence of N-terminal elements on neuronal nitric-oxide synthase structure and catalysis (2003), J. Biol. Chem., 278, 37122-37131.
[Panda 2004] Panda, K.; Adak, S.; Konas, D.; Sharma, M.; Stuehr, D.J. A conserved aspartate (Asp-1393) regulates NADPH reduction of neuronal nitric-oxide synthase: implications for catalysis (2004), J. Biol. Chem., 279, 18323-18333.
[Bodnarova 2005] Bodnarova, M.; Martasek, P.; Moroz, L.L. Calcium/calmodulin-dependent nitric oxide synthase activity in the CNS of Aplysia californica: biochemical characterization and link to cGMP pathways (2005), J. Inorg. Biochem., 99, 922-928.
[Golser 2003] Golser, R.; Gorren, A.C.; Mayer, B.; Schmidt, K. Functional characterization of Glu298Asp mutant human endothelial nitric oxide synthase purified from a yeast expression system (2003), Nitric Oxide, 8, 7-14.
[Genestra 2006] Genestra, M.; Guedes-Silva, D.; Souza, W.J.; Cysne-Finkelstein, L.; Soares-Bezerra, R.J.; Monteiro, F.P.; Leon, L.L. Nitric oxide synthase (NOS) characterization in Leishmania amazonensis axenic amastigotes (2006), Arch. Med. Res., 37, 328-333.
[Marchal 2005] Marchal, S.; Gorren, A.C.; Andersson, K.K.; Lange, R. Hunting oxygen complexes of nitric oxide synthase at low temperature and high pressure (2005), Biochem. Biophys. Res. Commun., 338, 529-535.
[Xia 2006] Xia, Y.; Berlowitz, C.O.; Zweier, J.L. PIN inhibits nitric oxide and superoxide production from purified neuronal nitric oxide synthase (2006), Biochim. Biophys. Acta, 1760, 1445-1449.
[Jackson 2005] Jackson, S.A.; Sahni, S.; Lee, L.; Luo, Y.; Nieduzak, T.R.; Liang, G.; Chiang, Y.; Collar, N.; Fink, D.; He, W.; Laoui, A.; Merrill, J.; Boffey, R.; Crackett, P.; Rees, B.; Wong, M.; Guilloteau, J.P.; Mathieu, M.; Rebello, S.S. Design, synthesis and characterization of a novel class of coumarin-based inhibitors of inducible nitric oxide synthase (2005), Bioorg. Med. Chem., 13, 2723-2739.
[Chen 2007] Chen, K.; Popel, A.S. Vascular and perivascular nitric oxide release and transport: Biochemical pathways of neuronal nitric oxide synthase (NOS1) and endothelial nitric oxide synthase (NOS3) (2007), Free Radic. Biol. Med., 42, 811-822.
[Chartier 2007a] Chartier, F.J.; Couture, M. Interactions between substrates and the haem-bound nitric oxide of ferric and ferrous bacterial nitric oxide synthases (2007), Biochem. J., 401, 235-245.
[Ray 2007a] Ray, S.S.; Tejero, J.; Wang, Z.Q.; Dutta, T.; Bhattacharjee, A.; Regulski, M.; Tully, T.; Ghosh, S.; Stuehr, D.J. Oxygenase domain of Drosophila melanogaster nitric oxide synthase: unique kinetic parameters enable a more efficient NO release (2007), Biochemistry, 46, 11857-11864.
[Ray 2007b] Ray, S.S.; Sengupta, R.; Tiso, M.; Haque, M.M.; Sahoo, R.; Konas, D.W.; Aulak, K.; Regulski, M.; Tully, T.; Stuehr, D.J.; Ghosh, S. Reductase domain of Drosophila melanogaster nitric-oxide synthase: redox transformations, regulation, and similarity to mammalian homologues (2007), Biochemistry, 46, 11865-11873.
[Tiso 2007] Tiso, M.; Tejero, J.; Panda, K.; Aulak, K.S.; Stuehr, D.J. Versatile regulation of neuronal nitric oxide synthase by specific regions of its C-terminal tail (2007), Biochemistry, 46, 14418-14428.
[Marechal 2007] Marechal, A.; Mattioli, T.A.; Stuehr, D.J.; Santolini, J. Activation of peroxynitrite by inducible nitric-oxide synthase: a direct source of nitrative stress (2007), J. Biol. Chem., 282, 14101-14112.
[Chartier 2007b] Chartier, F.J.; Couture, M. Substrate-specific interactions with the heme-bound oxygen molecule of nitric-oxide synthase (2007), J. Biol. Chem., 282, 20877-20886.
[Wang 2007b] Wang, Z.; Lawson, R.J.; Buddha, M.R.; Wei, C.; Crane, B.R.; Munro, A.W.; Stuehr, D.J. Bacterial flavodoxins support nitric oxide production by Bacillus subtilis nitric-oxide synthase (2007), J. Biol. Chem., 282, 2196-2202.
[Wei 2008] Wei, C.C.; Wang, Z.Q.; Tejero, J.; Yang, Y.P.; Hemann, C.; Hille, R.; Stuehr, D.J. Catalytic reduction of a tetrahydrobiopterin radical within nitric-oxide synthase (2008), J. Biol. Chem., 283, 11734-11742.
[Ilagan 2008] Ilagan, R.P.; Tiso, M.; Konas, D.W.; Hemann, C.; Durra, D.; Hille, R.; Stuehr, D.J. Differences in a conformational equilibrium distinguish catalysis by the endothelial and neuronal nitric-oxide synthase flavoproteins (2008), J. Biol. Chem., 283, 19603-19615.
[Lu 2008] Lu, L.; Shimizu, T.; Nakamura, K.; Yokotani, K. Brain neuronal/inducible nitric oxide synthases and cyclooxygenase-1 are involved in the bombesin-induced activation of central adrenomedullary outflow in rats (2008), Eur. J. Pharmacol., 590, 177-184.
[Igarashi 2009] Igarashi, J.; Li, H.; Jamal, J.; Ji, H.; Fang, J.; Lawton, G.R.; Silverman, R.B.; Poulos, T.L. Crystal structures of constitutive nitric oxide synthases in complex with de novo designed inhibitors (2009), J. Med. Chem., 52, 2060-2066.
[Cantoni 2008] Cantoni, O.; Palomba, L.; Persichini, T.; Mariotto, S.; Suzuki, H.; Colasanti, M. Pivotal role of arachidonic acid in the regulation of neuronal nitric oxide synthase activity and inducible nitric oxide synthase expression in activated astrocytes (2008), Methods Enzymol., 440, 243-252.
[Wu 2009] Wu, G.; Bazer, F.W.; Davis, T.A.; Kim, S.W.; Li, P.; Marc Rhoads, J.; Carey Satterfield, M.; Smith, S.B.; Spencer, T.E.; Yin, Y. Arginine metabolism and nutrition in growth, health and disease (2009), Amino Acids, 37, 153-168.
[Vaughan 2010] Vaughan, D.; Speed, J.; Medve, R.; Andrews, J.S. Safety and pharmacokinetics of NXN-188 after single and multiple doses in five phase I, randomized, double-blind, parallel studies in healthy adult volunteers (2010), Clin. Ther., 32, 146-160.
[Elyaderani 2012] Elyaderani, M.; Askar, A.; Rostami, M.; Aberomand, M.; Kheirollah, A. In vitro kinetic study of purified nitric oxide synthase from sheep kidney (2012), Biochem. Cell. Arch., 12, 169-174.
[Holden 2014] Holden, J.K.; Lim, N.; Poulos, T.L. Identification of redox partners and development of a novel chimeric bacterial nitric oxide synthase for structure activity analyses (2014), J. Biol. Chem., 289, 29437-29445 .
[Rouaud 2014] Rouaud, F.; Romero-Perez, M.; Wang, H.; Lobnysheva, I.; Ramassamy, B.; Henry, E.; Tauc, P.; Giacchero, D.; Boucher, J.L.; Deprez, E.; Rocchi, S.; Slama-Schwok, A. Regulation of NADPH-dependent nitric oxide and reactive oxygen species signalling in endothelial and melanoma cells by a photoactive NADPH analogue (2014), Oncotarget, 5, 10650-10664 .
[Yan 2020] Yan, J.; Shang, F.F.; He, A.; Hu, S.; Luo, S.; Xia, Y. N-Glycosylation at Asn695 might suppress inducible nitric oxide synthase activity by disturbing electron transfer (2020), Acta Biochim. Biophys. Sin., 52, 1360-1372 .
[Chennoufi 2019] Chennoufi, R.; Cabrie, A.; Nguyen, N.H.; Bogliotti, N.; Simon, F.; Cinquin, B.; Tauc, P.; Boucher, J.L.; Slama-Schwok, A.; Xie, J.; Deprez, E. Light-induced formation of NO in endothelial cells by photoactivatable NADPH analogues targeting nitric-oxide synthase (2019), Biochim. Biophys. Acta, 1863, 1127-1137 .